Regulated entity: Synaptic_vesicle_exocytosis
Type: phenotype
Organism: Homo sapiens
Identifier: SIGNOR-PH160

Curated causal relations that act on it:
1. CASK (Peripheral plasma membrane protein CASK) up-regulates Synaptic_vesicle_exocytosis (phenotype) (indirect).
  Evidence (PMID 16842202; Homo sapiens, neuron): The CASK-Mint1-Veli complex acts as an adaptor protein complex interacting with -neurexin, the current model proposes that the CASK- Mint1-Veli complex functions as a nucleation site for the assembly of proteins involved in synaptic junctions and synaptic vesicle exocytosis (Fig. 3a).
2. CASK-Mint1-Veli complex (complex: APBA1, CASK, LIN7C) up-regulates Synaptic_vesicle_exocytosis (phenotype) (indirect).
  Evidence (PMID 16842202; Homo sapiens, neuron): The CASK-Mint1-Veli complex acts as an adaptor protein complex interacting with -neurexin, the current model proposes that the CASK- Mint1-Veli complex functions as a nucleation site for the assembly of proteins involved in synaptic junctions and synaptic vesicle exocytosis (Fig. 3a).
3. RAB6A (Ras-related protein Rab-6A) up-regulates Synaptic_vesicle_exocytosis (phenotype) (indirect).
  Evidence (PMID 20360680; Chlorocebus aethiops): We show that BICDR-1 interacts with the dynein/dynactin motor complex, binds to kinesin-3 motor protein Kif1C and controls the pericentrosomal localization of Rab6-positive secretory vesicles.
4. RAB6B (Ras-related protein Rab-6B) up-regulates Synaptic_vesicle_exocytosis (phenotype) (indirect).
  Evidence (PMID 20360680; Chlorocebus aethiops): We show that BICDR-1 interacts with the dynein/dynactin motor complex, binds to kinesin-3 motor protein Kif1C and controls the pericentrosomal localization of Rab6-positive secretory vesicles.
5. RAB6C (Ras-related protein Rab-6C) up-regulates Synaptic_vesicle_exocytosis (phenotype) (indirect).
  Evidence (PMID 20360680; Chlorocebus aethiops): We show that BICDR-1 interacts with the dynein/dynactin motor complex, binds to kinesin-3 motor protein Kif1C and controls the pericentrosomal localization of Rab6-positive secretory vesicles.
6. SCRIB (Protein scribble homolog) up-regulates Synaptic_vesicle_exocytosis (phenotype) (indirect).
  Evidence (PMID 19458197; Homo sapiens, neuron): Our data supports a model by which scribble functions downstream of beta-catenin to cluster synaptic vesicles at developing synapses.
7. SNARE_complex (complex: SNAP25, VAMP2, STX1A) up-regulates Synaptic_vesicle_exocytosis (phenotype) (indirect).
  Evidence (PMID 30267828; Homo sapiens, neuron): The best-studied SNARE-complex is the one formed between three proteins, VAMP2/synaptobrevin-2, syntaxin-1, and SNAP-25, that mediate fast exocytosis in neuronal cells.
8. UNC13B (Protein unc-13 homolog B) up-regulates Synaptic_vesicle_exocytosis (phenotype) (indirect).
  Evidence (PMID 31679900; Homo sapiens, neuron): N-terminal interactions of RIMs with RAB3 and MUNC13 regulate DCV fusion. Through N-terminal interactions, RIMs position MUNC13 and recruit DCVs via RAB3, which is located on the vesicle. MUNC13 is proposed to tether synaptic vesicles by bridging between vesicle and plasma membrane via its C2C-domain and C1/C2B-domains
9. VAMP2 (Vesicle-associated membrane protein 2) up-regulates Synaptic_vesicle_exocytosis (phenotype) (indirect).
  Evidence (PMID 17331077; Homo sapiens, neuron): Synaptobrevin 2/VAMP2 (vesicle-associated membrane protein 2), a critical component of the synaptic vesicle-fusion machinery. On the SV membrane, VAMP2 is engaged in a complex with synaptophysin I, which is mutually exclusive with the formation of fusogenic SNARE complexes.
10. calcium(2+) (small molecule) up-regulates Synaptic_vesicle_exocytosis (phenotype) (indirect).
  Evidence (PMID 29953871; Homo sapiens, neuron): Ca2+ is arguably the most important second messenger in the brain because of its pivotal roles in presynaptic neurotransmitter release, postsynaptic responses, and plasticity induction.
  Evidence (PMID 11988172; Homo sapiens, neuron): Ca(2+) influx through voltage-gated channels initiates the exocytotic fusion of synaptic vesicles to the plasma membrane.
11. SYN1 (Synapsin-1) down-regulates Synaptic_vesicle_exocytosis (phenotype) (indirect).
  Evidence (PMID 33809712; Homo sapiens, neuron): Synapsins are a family of peripheral proteins that bind to the SV membrane. Synapsins Maintain the SV Reserve Pool. Synapsins serve as a key protein for maintaining SVs within this reserve pool, but the mechanism that allows synapsins to do this is unclear. This mechanism is likely to involve synapsins either cross-linking SVs, thereby anchoring SVs to each other, or creating a liquid phase that allows SVs to float within a synapsin droplet.
12. SYN2 (Synapsin-2) down-regulates Synaptic_vesicle_exocytosis (phenotype) (indirect).
  Evidence (PMID 33809712; Homo sapiens, neuron): Synapsins are a family of peripheral proteins that bind to the SV membrane. Synapsins Maintain the SV Reserve Pool. Synapsins serve as a key protein for maintaining SVs within this reserve pool, but the mechanism that allows synapsins to do this is unclear. This mechanism is likely to involve synapsins either cross-linking SVs, thereby anchoring SVs to each other, or creating a liquid phase that allows SVs to float within a synapsin droplet.
13. SYN3 (Synapsin-3) down-regulates Synaptic_vesicle_exocytosis (phenotype) (indirect).
  Evidence (PMID 33809712; Homo sapiens, neuron): Synapsins are a family of peripheral proteins that bind to the SV membrane. Synapsins Maintain the SV Reserve Pool. Synapsins serve as a key protein for maintaining SVs within this reserve pool, but the mechanism that allows synapsins to do this is unclear. This mechanism is likely to involve synapsins either cross-linking SVs, thereby anchoring SVs to each other, or creating a liquid phase that allows SVs to float within a synapsin droplet.